# Benazeprilat
KEGG compound C21541

Properties
  Formula: C22H24N2O5
  Exact mass: 396.1685
  Mol weight: 396.44

Classification
  Prodrugs [br08324.html]

Comment
  Same as: D03077

Cross-references
  CAS: 86541-78-8
  PubChem: 336445179
